Regulated entity: EPHA1
Type: protein
Organism: Homo sapiens
Identifier: P21709
Protein name: Ephrin type-A receptor 1

Curated causal relations that act on it:
EFNA1 (Ephrin-A1) up-regulates EPHA1 by binding.
  Evidence (PMID 9330863; Homo sapiens): The eph family receptors and ligands.
  Evidence (PMID 9576626; Homo sapiens): Ephrin-a1 binds and activates the tyrosine kinase activity of eph-a2, and has a dissociation constant of 20_30 nm. ephrin-a1 interacts with all the other epha subclass receptors as well, although with different affinity